# Alox5ap, arachidonate 5-lipoxygenase activating protein (Mus musculus)

Lipid-related gene in the LIPID MAPS Proteome Database (LMP001143). Gene ID 11690. UniProt P30355.

Synonyms: Flap
Alternate names: arachidonate 5-lipoxygenase-activating protein; MK-886-binding protein; arachidonate 5 lipoxygenase activating protein
Map Location: 5 G3 5
Function: Required for leukotriene biosynthesis by ALOX5 (5- lipoxygenase). Anchors ALOX5 to the membrane. Binds arachidonic acid, and could play an essential role in the transfer of arachidonic acid to ALOX5. Binds to MK-886, a compound that blocks the biosynthesis of leukotrienes (By similarity). unstructured (By similarity). {ECO:0000250}.
Similarity: Belongs to the MAPEG family. {ECO:0000305}.
Subcellular Location: Nucleus membrane {ECO:0000269 PubMed:19075240}; Multi-pass membrane protein {ECO:0000269 PubMed:19075240}. Endoplasmic reticulum membrane {ECO:0000250}; Multi-pass membrane protein {ECO:0000250}.
Subunit: Homotrimer. Interacts with LTC4S and ALOX5. {ECO:0000269 PubMed:19075240}.
Reactome pathways: Synthesis of 5-eicosatetraenoic acids; Synthesis of Leukotrienes (LT) and Eoxins (EX); Synthesis of Lipoxins (LX)
GO function: arachidonic acid binding (ISS); enzyme activator activity (IEA)
GO process: cellular response to calcium ion (IEA); leukotriene biosynthetic process (IDA); leukotriene production involved in inflammatory response (IMP); positive regulation of acute inflammatory response (IEA); protein homotrimerization (IEA)
GO component: cytosol (IEA); endoplasmic reticulum (IBA); integral component of membrane (IEA); nuclear envelope (ISS); nuclear membrane (ISS); nucleus (IDA)
Domains: 5-lipoxygenase-activating protein; FLAP/GST2/LTC4S, conserved site; Membrane associated eicosanoid/glutathione metabolism-like domain; Membrane-associated, eicosanoid/glutathione metabolism (MAPEG) protein